D-galactose 6-phosphate degradation in Streptococcus equi subsp. equi (strain 4047)

Class: Carbohydrate metabolism

Sub-pathway: D-tagatose 6-phosphate from D-galactose 6-phosphate
Step 1 of 1: Galactose-6-phosphate isomerase subunit LacA, gene lacA (SEQ_0527), UniProt C0M8Q6, EC 5.3.1.26
  aldehydo-D-galactose 6-phosphate = keto-D-tagatose 6-phosphate [RHEA:13033]
  Evidence for the pathway: by sequence model
Step 1 of 1: Galactose-6-phosphate isomerase subunit LacB, gene lacB (SEQ_0528), UniProt C0M8Q7, EC 5.3.1.26
  aldehydo-D-galactose 6-phosphate = keto-D-tagatose 6-phosphate [RHEA:13033]
  Evidence for the pathway: by sequence model
